The cGAS-STING Defense Pathway and Its Counteraction by Viruses
The cGAS-STING Defense Pathway and Its Counteraction by Viruses. Zhe Ma, et al. Cell Host Microbe. ;19(2):150-158. PMC4755325, F2

A detailed overview of the cGAS-STING DNA sensing pathway is depicted. Both positive and negative regulators of STING are shown. Black arrows indicate pathways that lead to activation of STING and induction of the type I IFN response. White arrows indicate pathways that negatively regulate STING. Protein ubiquitination is depicted as K48 or K63 linkages and protein phosphorylation is depicted as P.

Text mining of the figure suggests these Homo sapiens genes: CGAS, ULK1, RNF5, RNF26, TBK1, TRIM56, IRF3, TRIM32
